Reaction: hexanoyl-CoA + NADP(+) = (2E)-hexenoyl-CoA + H(+) + NADPH
Mass and charge balanced.
Compounds:
- hexanoyl-CoA (MNXM1103616; chebi:62620), C27H42N7O17P3S, charge -4, SMILES CCCCCC(=O)SCCNC(=O)CCNC(=O)[C@H](O)C(C)(C)COP(=O)([O-])OP(=O)([O-])OC[C@H]1O[C@@H](N2C=NC3=C2N=CN=C3N)[C@H](O)[C@@H]1OP(=O)([O-])[O-]
- NADP(+) (MNXM5; chebi:58349), C21H25N7O17P3, charge -3, SMILES NC(=O)C1=CC=C[N+]([C@@H]2O[C@H](COP(=O)([O-])OP(=O)([O-])OC[C@H]3O[C@@H](N4C=NC5=C4N=CN=C5N)[C@H](OP(=O)([O-])[O-])[C@@H]3O)[C@@H](O)[C@H]2O)=C1
- (2E)-hexenoyl-CoA (MNXM1104717; chebi:62077), C27H40N7O17P3S, charge -4, SMILES CCC/C=C/C(=O)SCCNC(=O)CCNC(=O)[C@H](O)C(C)(C)COP(=O)([O-])OP(=O)([O-])OC[C@H]1O[C@@H](N2C=NC3=C2N=CN=C3N)[C@H](O)[C@@H]1OP(=O)([O-])[O-]
- H(+) (MNXM1; mnx:PROTON), H, charge 1, SMILES [H+]
- NADPH (MNXM738702; chebi:57783), C21H26N7O17P3, charge -4, SMILES NC(=O)C1=CN([C@@H]2O[C@H](COP(=O)([O-])OP(=O)([O-])OC[C@H]3O[C@@H](N4C=NC5=C4N=CN=C5N)[C@H](OP(=O)([O-])[O-])[C@@H]3O)[C@@H](O)[C@H]2O)C=CC1

The same reaction in each source database:
- BiGG: Nicotinamide adenine dinucleotide phosphate + Hexanoyl-CoA (n-C6:0CoA) = H+ + Nicotinamide adenine dinucleotide phosphate - reduced + Trans-Hex-2-enoyl-CoA
- KEGG: trans-Hex-2-enoyl-CoA + NADPH + H+ <=> Hexanoyl-CoA + NADP+
- Rhea: (2E)-hexenoyl-CoA + NADPH + H(+) = hexanoyl-CoA + NADP(+)
- SABIO-RK: H+ + NADPH + trans-Hex-2-enoyl-CoA = NADP+ + Hexanoyl-CoA
- ModelSEED: NADPH + H+ + (2E)-Hexenoyl-CoA = NADP + Hexanoyl-CoA
- VMH: h + Nicotinamide adenine dinucleotide phosphate - reduced + trans-Hex-2-enoyl-CoA => Nicotinamide adenine dinucleotide phosphate + Hexanoyl-CoA (n-C6:0CoA)

Names: Trans-2-enoyl-CoA reductase (NADPH) (C6:0); trans-Hex-2-enoyl-CoA reductase; NADPH-dependent trans-2-enoyl-CoA reductase; R06985; acyl-CoA:NADP+ trans-2-oxidoreductase; reductase, trans-enoyl coenzyme A; trans-2-enoyl-CoA reductase (NADPH); trans-2-enoyl-CoA reductase (NADPH2); rxn923_m; rxn923_p; enoyl-[acyl-carrier-protein] reductase; trans-2-enoyl-CoA reductase (NAD(+)); acyl-CoA dehydrogenase (NADP(+))
EC numbers: 1.3.1.104 (enoyl-[acyl-carrier-protein] reductase); 1.3.1.38 (trans-2-enoyl-CoA reductase (NADPH)); 1.3.1.44 (trans-2-enoyl-CoA reductase (NAD(+))); 1.3.1.8 (acyl-CoA dehydrogenase (NADP(+)))
Source identifiers: BiGG ACOAR2m, KEGG R06985, Rhea 44956, SABIO-RK 7658, ModelSEED rxn04793, ModelSEED rxn32209, ModelSEED rxn32210, VMH r0791
MetaNetX MNXR149721
